methylphosphotriester-DNA--protein-cysteine S-methyltransferase (EC 2.1.1.-): catalytic mechanism

The Escherichia coli Ada protein is involved in the repair of alkylated DNA. It repairs methylphosphotriesters in DNA by direct, irreversible methyl transfer to one of its own cysteines. Since it reacts stoichiometrically with its substrate rather than catalytically it is referred to as a suicide enzyme. However, when it is methylated, it gains the ability to bind in a sequence-specific manner to DNA, and it can then activate the transcription of a methylation-resistance regulon. This enzyme consists of two domains. The 20-kDa N-terminal domain (N-Ada20) repairs the S-diastereomer of methyl phosphotriesters and in the methylated form binds DNA sequence-specifically, while the 19-kDa C-terminal domain (C-Ada 19) repairs the mutagenic lesion 06-methylguanine by direct methyl transfer to Cys-321. Therefore, each domain has a specific catlytic function. The resting state of the enzyme has the thiolate form of Cys38 coordinated to the zinc N-Ada centre. The N Ada metal coordination sphere sits at the bottom of a well in the active site. The active site environment is specific enough in shape and size to allow the methyl to approach from the Si diastereomeric face of the methylated phosphate DNA backbone group [PMID:8260490, PMID:11284682]. Spectroscopic studies have shown the sulfur to remain coordinated to the zinc centre once the reaction has occurred, even though the ability of the ligand to coordinate is reduced by the presence of the methyl group [PMID:9383376]. The presence of a methyl group within the Zn coordination sphere changes the tertiary structure of the enzyme sufficiently to reveal a specific DNA binding region in the N terminal region. The protein is now activated to bind onto, and increase transcription of the methylation regulon, coding for proteins involved in DNA methylation repair. The methylated form of Ada acts as a chemo-sensor for potentially mutagenic methylation within the cell [PMID:16464003].
Reference protein: Bifunctional transcriptional activator/DNA repair enzyme Ada, ada (P06134) of Escherichia coli (strain K12)
Reaction: L-cysteine residue (CHEBI:29950) + methylphosphotriester-DNA (CHEBI:137177) => S-methyl-L-cysteine residue (CHEBI:82612) + DNA polyanion (CHEBI:83828) + hydron (CHEBI:15378)

Catalytic residues:
- Cys38 (Cys38 in PDB 1adn chain A, CATH 3.40.10.10): activator, attractive charge-charge interaction, metal ligand, nucleophile
- Cys42 (Cys42 in PDB 1adn chain A, CATH 3.40.10.10): metal ligand
- Cys69 (Cys69 in PDB 1adn chain A, CATH 3.40.10.10): metal ligand
- Cys72 (Cys72 in PDB 1adn chain A, CATH 3.40.10.10): metal ligand

Mechanism proposal 1 (rating 3 of 3): The zinc ion is involved not only in stabilisation of the protein structure but also in direct metalloactivation of the methyl acceptor residue. Coordination of Cys38 to the metal destabilises the thiol form and stabilises the corresponding thiolate, encouraging cysteine to be deprotonated and attack the methyl group of the methylphosphotriester in an SN2 reaction.
Step 1. The thiolate anion undergoes nucleophilic substitution at the methyl group, irreversibly methylating the Cys38 residue.
Chemical components: enzyme-substrate complex formation, overall reactant used, overall product formed, bimolecular nucleophilic substitution, native state of enzyme is not regenerated, rate-determining step
References: Solution structure of the DNA methyl phosphotriester repair domain of Escherichia coli Ada (PMID:8260490); Direct Reversal of DNA Alkylation Damage (PMID:16464003); Metal-coordination sphere in the methylated Ada protein-DNA co-complex (PMID:9383376); Structural Basis for the Functional Switch of theE. coliAda Protein†,‡ (PMID:11284682); A Methylation-Dependent Electrostatic Switch Controls DNA Repair and Transcriptional Activation by E. coli Ada (PMID:16209950); Repair of DNA methylphosphotriesters through a metalloactivated cysteine nucleophile (PMID:8395079)
